MNXR143056: Proline betaine exchange

Reaction: L-proline betaine (MNXM18941) [side 1] = L-proline betaine (MNXM18941) [side 2]
Mass and charge balanced. Transport between compartments.
Compounds:
- L-proline betaine (MNXM18941; chebi:35280), C7H13NO2, charge 0, SMILES C[N+]1(C)CCC[C@H]1C(=O)[O-]

The same reaction in each source database:
- BiGG EX_prolb_e (Proline betaine exchange): Proline betaine C7H13NO2 [model boundary] = Proline betaine C7H13NO2 [extracellular]
